EC 1.1.1.368: 6-hydroxycyclohex-1-ene-1-carbonyl-CoA dehydrogenase

Reaction catalysed:
- 6-hydroxycyclohex-1-ene-1-carbonyl-CoA + NAD(+) = 6-oxocyclohex-1-ene-1-carbonyl-CoA + NADH + H(+)
Comments:
- The enzyme participates in the central benzoyl-CoA degradation pathway of some anaerobic bacteria such as Thauera aromatica.
Class: Oxidoreductases (EC 1.-.-.-) > Acting on the CH-OH group of donors (EC 1.1.-.-) > With NAD(+) or NADP(+) as acceptor (EC 1.1.1.-)
Rhea reactions: 6-hydroxycyclohex-1-ene-1-carbonyl-CoA + NAD(+) = 6-oxocyclohex-1-ene-1-carbonyl-CoA + NADH + H(+) (RHEA:18265)
Cofactors recorded on its proteins: Zn(2+) (1)
Pathways recorded on its proteins:
- Aromatic compound metabolism; benzoyl-CoA degradation (1)

Swiss-Prot proteins (1 in 1 organisms):
- Thauera aromatica: had (O87871)
